Organism: Salinibacter ruber (strain DSM 13855 / M31)

Sub-pathway: (S)-tetrahydrodipicolinate from L-aspartate
Step 3 of 4: 4-hydroxy-tetrahydrodipicolinate synthase, gene dapA (SRU_1080), UniProt Q2S3M1, EC 4.3.3.7
  L-aspartate 4-semialdehyde + pyruvate = (2S,4S)-4-hydroxy-2,3,4,5-tetrahydrodipicolinate + H2O + H(+) [RHEA:34171]
  Location: Cytoplasm
  Evidence for the pathway: by sequence model

Pathway: L-lysine biosynthesis via DAP pathway (amino-acid biosynthesis) in Salinibacter ruber (strain DSM 13855 / M31).
